Reaction: CO2 + 9-(methylsulfanyl)nonanal oxime + 3 H2O = hexahomomethionine + 2 O2
Not balanced or not checked.

The same reaction in each source database:
- SABIO-RK: 2 O2 + Hexahomomethionine = 3 H2O + CO2 + 9-Methylthiononanaldoxime

Names: homomethionine N-monooxygenase
EC numbers: 1.14.14.42 (homomethionine N-monooxygenase)
Source identifiers: SABIO-RK 14871
MetaNetX MNXR172680
